Reaction: Diacylglycerol(plasmodium,C18:0,C18:0) [side 1] = Diacylglycerol(plasmodium,C18:0,C18:0) [side 2]
Mass and charge balanced. Transport between compartments.
Compounds:
- Diacylglycerol(plasmodium,C18:0,C18:0) (MNXM1092769; biggM:dag_pf_18_0_18_0)

The same reaction in each source database:
- BiGG: Diacylglycerol(plasmodium,C18:0,C18:0) [Golgi] = Diacylglycerol(plasmodium,C18:0,C18:0) [cytosol]

Names: Dagpf180180tg

Source identifiers: BiGG dag_pf_18_0_18_0tg
MetaNetX MNXR163307
